Organism: Homo sapiens
Source: DisGeNet, disease

Members (4):
- CDH23, POMC, PPARG, USP8

Category: Pituitary-dependent Cushing's disease